Organism: Mus musculus

Ligands in cell-cell communication lists:
- Angptl3 (Angiopoietin-related protein 3): listed by Cain 2020, CellTalkDB, ConnectomeDB2025, NicheNet v1, OmniPath ligrecextra, Skelly 2018, Yuzwa 2016; inferred from the human pair; predicted; PMID 11877390, 17145710
- Icam4 (Intercellular adhesion molecule 4): listed by Cain 2020, CellTalkDB, ConnectomeDB2025, LIANA mouse consensus, NicheNet v1, OmniPath ligrecextra, Skelly 2018; inferred from the human pair; stimulation; PMID 11435317, 14551135, 15355350
- Adam15 (Disintegrin and metalloproteinase domain-containing protein 15): listed by Cain 2020, CellTalkDB, ConnectomeDB2025, LIANA mouse consensus, OmniPath ligrecextra, Skelly 2018; inferred from the human pair; PMID 18390692, 11882657, 9516430, 9914169
- Adam9 (Disintegrin and metalloproteinase domain-containing protein 9): listed by Cain 2020, CellTalkDB, ConnectomeDB2025, LIANA mouse consensus, NicheNet v1, Skelly 2018; inferred from the human pair; PMID 11162558, 15361064
- Fbn1 (Fibrillin-1): listed by Cain 2020, CellTalkDB, ConnectomeDB2025, NicheNet v1, OmniPath ligrecextra, Skelly 2018; inferred from the human pair; predicted; PMID 9643645, 12807887, 17158881, 20686071, 18653538, 8617364
- Mfge8 (Lactadherin): listed by Cain 2020, CellTalkDB, ConnectomeDB2025, LIANA mouse consensus, OmniPath ligrecextra, Skelly 2018; PMID 19240116, 17620600, 24441829
- Nid1 (Nidogen-1): listed by Cain 2020, ConnectomeDB2025, LIANA mouse consensus, NicheNet v1, OmniPath ligrecextra, Skelly 2018; inferred from the human pair; predicted; PMID 7797588, 9686320
- Tgfb1 (Transforming growth factor beta-1 proprotein): listed by Cain 2020, ConnectomeDB2025, NicheNet v1, OmniPath ligrecextra, Skelly 2018, Yuzwa 2016; inferred from the human pair; predicted; PMID 11970960, 25383667, 27033701, 28117447, 31955848, 21677751, 25617764, 12415008, 31792290, 36008481, 22278742
- Tnc (Tenascin): listed by Cain 2020, CellTalkDB, ConnectomeDB2025, NicheNet v1, OmniPath ligrecextra, Skelly 2018; inferred from the human pair; stimulation; PMID 26055518, 7693733, 9219848, 9314546, 32196115
- Vtn (Vitronectin): listed by Cain 2020, CellTalkDB, ConnectomeDB2025, NicheNet v1, OmniPath ligrecextra, Skelly 2018; inferred from the human pair; stimulation; PMID 23154389, 29702083, 11156415, 1532572, 1693626, 1694173, 18599809, 33526813
- Azgp1 (Zinc-alpha-2-glycoprotein): listed by Cain 2020, ConnectomeDB2025, LIANA mouse consensus, OmniPath ligrecextra, Skelly 2018; inferred from the human pair; PMID 9813179
- Calr (Calreticulin): listed by Cain 2020, LIANA mouse consensus, NicheNet v1, OmniPath ligrecextra, Skelly 2018; predicted; PMID 12196561
- Ccn1 (CCN family member 1): listed by Cain 2020, CellTalkDB, ConnectomeDB2025, OmniPath ligrecextra, Skelly 2018; inferred from the human pair; PMID 10094812, 12364323, 11287419, 9446626, 10821835
- Col1a1 (Collagen alpha-1(I) chain): listed by Cain 2020, ConnectomeDB2025, NicheNet v1, OmniPath ligrecextra, Skelly 2018; inferred from the human pair; stimulation; PMID 1693626
- Edil3 (EGF-like repeat and discoidin I-like domain-containing protein 3): listed by Cain 2020, ConnectomeDB2025, LIANA mouse consensus, OmniPath ligrecextra, Skelly 2018; PMID 10196194, 28846069, 11959660
- Fgg (Fibrinogen gamma chain): listed by Cain 2020, CellTalkDB, ConnectomeDB2025, OmniPath ligrecextra, Skelly 2018; inferred from the human pair; PMID 15031111
- Fn1 (Fibronectin): listed by Cain 2020, ConnectomeDB2025, NicheNet v1, OmniPath ligrecextra, Skelly 2018; inferred from the human pair; stimulation; PMID 15031111, 1693626, 18599809, 33141174, 24658351, 17015452, 1694173, 19738201, 23154389, 31964886, 18480047, 17158881, 9117344, 27033701, 1532572
- Ibsp (Integrin-binding sialoprotein): listed by Cain 2020, ConnectomeDB2025, NicheNet v1, OmniPath ligrecextra, Skelly 2018; inferred from the human pair; stimulation; PMID 9699501, 32196115
- L1cam (Neural cell adhesion molecule L1): listed by Cain 2020, CellTalkDB, ConnectomeDB2025, NicheNet v1, Skelly 2018; inferred from the human pair; predicted; PMID 11706054, 10871287, 9396761
- Vegfa (Vascular endothelial growth factor A, long form): listed by Cain 2020, CellTalkDB, LIANA mouse consensus, NicheNet v1, Skelly 2018; predicted; PMID 26924457
- Col4a3 (Collagen alpha-3(IV) chain): listed by Cain 2020, ConnectomeDB2025, OmniPath ligrecextra, Skelly 2018; inferred from the human pair; PMID 12842087, 14610079
- Fgb (Fibrinogen beta chain): listed by Cain 2020, ConnectomeDB2025, OmniPath ligrecextra, Skelly 2018; inferred from the human pair; PMID 15031111
- Lama4 (Laminin subunit alpha-4): listed by Cain 2020, ConnectomeDB2025, OmniPath ligrecextra, Skelly 2018; inferred from the human pair; stimulation; PMID 12454288, 32196115
- Lamb1 (Laminin subunit beta-1): listed by Cain 2020, NicheNet v1, OmniPath ligrecextra, Skelly 2018; predicted; stimulation; PMID 32196115
- Spp1 (Osteopontin): listed by CellTalkDB, ConnectomeDB2025, NicheNet v1, Skelly 2018; inferred from the human pair; PMID 31028902, 17456474, 10835423, 16005200, 7592829
- Col1a2 (Collagen alpha-2(I) chain): listed by Cain 2020, OmniPath ligrecextra, Skelly 2018; stimulation; PMID 1693626
- Col4a1 (Collagen alpha-1(IV) chain): listed by Cain 2020, OmniPath ligrecextra, Skelly 2018; stimulation; PMID 14610079
- Col4a4 (Collagen alpha-4(IV) chain): listed by Cain 2020, OmniPath ligrecextra, Skelly 2018; stimulation; PMID 32196115
- Comp (Cartilage oligomeric matrix protein): listed by CellTalkDB, ConnectomeDB2025, NicheNet v1; inferred from the human pair; PMID 20033473
- Cx3cl1 (Fractalkine): listed by CellTalkDB, ConnectomeDB2025, LIANA mouse consensus; inferred from the human pair; PMID 24789099, 23125415
- Cxcl12 (Stromal cell-derived factor 1): listed by CellTalkDB, ConnectomeDB2025, LIANA mouse consensus; inferred from the human pair; PMID 29301984
- Fga (Fibrinogen alpha chain): listed by Cain 2020, OmniPath ligrecextra, Skelly 2018; PMID 15031111
- Pdgfb (Platelet-derived growth factor subunit B): listed by Cain 2020, LIANA mouse consensus, Skelly 2018
- Plau (Urokinase-type plasminogen activator): listed by Cain 2020, OmniPath ligrecextra, Skelly 2018; PMID 32196115
- Tgfb3 (Transforming growth factor beta-3 proprotein): listed by ConnectomeDB2025, NicheNet v1, Yuzwa 2016; inferred from the human pair; predicted; PMID 11821050, 25383667
- Thbs1 (Thrombospondin-1): listed by CellTalkDB, ConnectomeDB2025, NicheNet v1; inferred from the human pair; predicted; PMID 11102749, 2478219, 39304722
- Vwf (von Willebrand factor): listed by CellTalkDB, ConnectomeDB2025, NicheNet v1; inferred from the human pair; PMID 29866817, 18927433
- Agrn (Agrin): listed by ConnectomeDB2025, NicheNet v1; inferred from the human pair; predicted; PMID 9367446
- Angpt2 (Angiopoietin-2): listed by CellTalkDB, ConnectomeDB2025; inferred from the human pair; PMID 26890140, 16424009
- Col18a1 (Collagen alpha-1(XVIII) chain): listed by ConnectomeDB2025, NicheNet v1; inferred from the human pair; predicted; PMID 11158588, 12682293
- Col2a1 (Collagen alpha-1(II) chain): listed by CellTalkDB, NicheNet v1; PMID 9685391
- Col4a5 (Collagen alpha-5(IV) chain): listed by Cain 2020, Skelly 2018
- Col4a6: listed by Cain 2020, Skelly 2018
- Egfl7 (Epidermal growth factor-like protein 7): listed by CellTalkDB, ConnectomeDB2025; PMID 29483510
- Fgf2 (Fibroblast growth factor 2): listed by CellTalkDB, ConnectomeDB2025; inferred from the human pair; PMID 23389628, 28302677
- Fndc5 (Fibronectin type III domain-containing protein 5): listed by ConnectomeDB2025, LIANA mouse consensus; PMID 30550785
- Hmgb1 (High mobility group protein B1): listed by CellTalkDB, ConnectomeDB2025; inferred from the human pair; PMID 20826760
- Igf1 (Insulin-like growth factor 1): listed by CellTalkDB, ConnectomeDB2025; inferred from the human pair; PMID 28190785, 19578119
- Lamc1 (Laminin subunit gamma-1): listed by Cain 2020, Skelly 2018
- Pecam1 (Platelet endothelial cell adhesion molecule): listed by ConnectomeDB2025, NicheNet v1; predicted; PMID 7542249
- Postn (Periostin): listed by CellTalkDB, ConnectomeDB2025; PMID 12235007, 27905395
- Serpine1 (Plasminogen activator inhibitor 1): listed by Cain 2020, Skelly 2018
- Sgpp1 (Sphingosine-1-phosphate phosphatase 1): listed by Cain 2020, Yuzwa 2016
- A0A0R4IZW4: listed by OmniPath ligrecextra; PMID 32196115
- Adam10 (Disintegrin and metalloproteinase domain-containing protein 10): listed by CellTalkDB; PMID 11462216
- Adam23 (Disintegrin and metalloproteinase domain-containing protein 23): listed by ConnectomeDB2025; inferred from the human pair; PMID 10749942, 19549921
- B1AVK5: listed by OmniPath ligrecextra; stimulation; PMID 32196115
- B7ZCD3: listed by OmniPath ligrecextra; PMID 10871287
- Ccn3 (CCN family member 3): listed by ConnectomeDB2025; inferred from the human pair; PMID 12695522
- Cd40lg (CD40 ligand): listed by ConnectomeDB2025; inferred from the human pair; PMID 31331973, 33571526
- Cyr61: listed by NicheNet v1; predicted
- D3Z4N2: listed by OmniPath ligrecextra; stimulation; PMID 16713569, 7592829, 10835423, 7537271, 27033701
- Dmp1 (Dentin matrix acidic phosphoprotein 1): listed by ConnectomeDB2025; inferred from the human pair; PMID 21642437
- Dspp (Dentin sialophosphoprotein): listed by CellTalkDB; PMID 18292776
- F8VQJ3: listed by OmniPath ligrecextra; stimulation; PMID 32196115
- Fbln2 (Fibulin-2): listed by ConnectomeDB2025; inferred from the human pair; PMID 7543056
- Fcer2a: listed by ConnectomeDB2025; inferred from the human pair; PMID 22560905
- Fgf1 (Fibroblast growth factor 1): listed by ConnectomeDB2025; inferred from the human pair; PMID 18441324
- G5E899: listed by OmniPath ligrecextra; PMID 32196115
- Icam1 (Intercellular adhesion molecule 1): listed by CellTalkDB; PMID 9679155
- Igf2 (Insulin-like growth factor 2): listed by ConnectomeDB2025; inferred from the human pair; PMID 28873464
- Il1b (Interleukin-1 beta): listed by ConnectomeDB2025; inferred from the human pair; PMID 29030430
- Itgb1 (Integrin beta-1): listed by NicheNet v1; predicted
- Lama1 (Laminin subunit alpha-1): listed by NicheNet v1
- Lamc3 (Laminin subunit gamma-3): listed by NicheNet v1
- Mmp2 (72 kDa type IV collagenase): listed by CellTalkDB; PMID 11134507, 11456699
- Nov: listed by NicheNet v1; predicted
- Nrg1 (Pro-neuregulin-1, membrane-bound isoform): listed by ConnectomeDB2025; inferred from the human pair; PMID 20682778
- Pla2g2a (Phospholipase A2, membrane associated): listed by ConnectomeDB2025; inferred from the human pair; PMID 18635536, 25398877
- Plaur (Urokinase plasminogen activator surface receptor): listed by ConnectomeDB2025; inferred from the human pair; PMID 11053440
- Plxna1 (Plexin-A1): listed by Yuzwa 2016
- Ptn (Pleiotrophin): listed by ConnectomeDB2025; inferred from the human pair; PMID 19141530
- Q63ZW6: listed by OmniPath ligrecextra; PMID 32196115
- Thy1 (Thy-1 membrane glycoprotein): listed by ConnectomeDB2025; inferred from the human pair; PMID 18346467, 29212879, 31672942

Receptor: Itgav
Protein name: Integrin alpha-V